18-carboxyl oleoyl-CoA (cpd35219) in ModelSEED biochemistry

formula C39H61N7O19P3S, charge -5, mass 1056.928; SMILES CC(C)(COP(=O)([O-])OP(=O)([O-])OC[C@H]1O[C@@H](n2cnc3c(N)ncnc32)[C@H](O)[C@@H]1OP(=O)([O-])[O-])[C@@H](O)C(=O)NCCC(=O)NCCSC(=O)CCCCCCC/C=C\CCCCCCCC(=O)[O-]; InChIKey IISWKVFHQLAOMW-BTFUZUOASA-I

Synonyms: omega-carboxy-(9Z)-octadec-9-enoyl-CoA

MetaCyc CPD-17624

Formed in:
- ATP + CoA + Octadec-9-ene-1,18-dioic-acid <=> PPi + AMP + 18-carboxyl oleoyl-CoA (rxn45490)
- H2O + NADP + 18-oxo-9Z-octadec-9-enoyl-CoA => NADPH + 2 H+ + 18-carboxyl oleoyl-CoA (rxn48109)